peptidyl-Lys metalloendopeptidase (EC 3.4.24.20): catalytic mechanism

Metalloendopeptidases such as the zinc endopeptidases often have the potential for tissue destruction or pathogenic bacterial infections and so are targets for drug design.
Reference protein: Peptidyl-Lys metalloendopeptidase, MEP (P81054) of Grifola frondosa (Maitake) (Polyporus frondosus)
Reaction: Xaa-Lys (CHEBI:10053) + water (CHEBI:15377) => L-alpha-amino acid (CHEBI:15705) + L-lysine (CHEBI:18019)

Catalytic residues:
- His298 (His117 in PDB 1ge7 chain A, CATH 3.40.390.10): metal ligand
- His302 (His121 in PDB 1ge7 chain A, CATH 3.40.390.10): metal ligand
- Asp311 (Asp130 in PDB 1ge7 chain A, CATH 3.40.390.10): metal ligand
- Glu299 (Glu118 in PDB 1ge7 chain A, CATH 3.40.390.10): proton shuttle (general acid/base)
- Tyr314 (Tyr133 in PDB 1ge7 chain A, CATH 3.40.390.10): electrostatic stabiliser

Mechanism proposal 1 (rating 3 of 3): The zinc peptidase catalyses hydrolysis of proteins. Glu 118 and Zn together act to activate a water molecule so that it can act as a nucleophile to attack the peptide substrate. This forms a tetrahedral intermediate, stabilised by "proton donation" by Tyr 133, which then collapses to release the products.
Step 1. 
References: Structure of a new `aspzincin' metalloendopeptidase fromGrifola frondosa: implications for the catalytic mechanism and substrate specificity based on several different crystal forms (PMID:11223512); Heterologous expression of peptidyl-Lys metallopeptidase of Armillaria mellea and mutagenic analysis of the recombinant peptidase. (PMID:26572161)
